Targeting Colorectal Cancer: Unravelling the Transcriptomic Impact of Cisplatin and High-THC Cannabis Extract
Targeting Colorectal Cancer: Unravelling the Transcriptomic Impact of Cisplatin and High-THC Cannabis Extract. Viktoriia Cherkasova, et al. Int J Mol Sci. 2024 Apr;25(8). PMC11050262, F7

Gene expression changes in GO terms: (A) tight junction, (B) arrhythmogenic right ventricular cardiomyopathy (ARVC), (C) regulation of actin cytoskeleton, and (D) Huntington’s disease pathways in response to high–THC extract #18 compared to DMSO control in the HT–29 CRC cell line. The genes are coloured according to the difference in expression level between treatment and control for each sample. Red colour shows upregulation and green downregulation relative to the treatment group. Data based on GAGE unidirectional analysis
